Pyrroloquinoline quinone biosynthesis in Rhodopseudomonas palustris (strain HaA2)

Class: Cofactor biosynthesis

Member: PqqA binding protein, gene pqqD (RPB_3420), UniProt Q2IUJ4
  Function: Functions as a PqqA binding protein and presents PqqA to PqqE, in the pyrroloquinoline quinone (PQQ) biosynthetic pathway.
  Evidence for the pathway: by sequence model
